One subsystem of Ankrah2021 - Genome scale metabolic model of Drosophila gut microbe Acetobacter fabarum (BioModels MODEL2002040002), a genome-scale metabolic model of Acetobacter fabarum: 3 reactions and 4 genes.

1. Chorismate mutase, EC 2.6.1.9
   chorismate => Prephenate  (cytoplasm)
   Genes: HK20_00780

2. Prephenate dehydratase, EC 4.2.1.91, 1.3.1.12, 4.2.1.51
   H+ + Prephenate => CO2 + H2O + Phenylpyruvate  (cytoplasm)
   Genes: HK20_01410

3. Phenylalanine transaminase, EC 2.6.1.57
   L-Glutamate + Phenylpyruvate <=> 2-Oxoglutarate + L-Phenylalanine  (cytoplasm)
   Genes: HK20_02865 or HK20_05770

Genes: HK20_00780, HK20_01410, HK20_02865, HK20_05770

Subsystem: Phenylalanine biosynthesis